FEZ2: innate immunity interactions
Curated in InnateDB. Organism: Homo sapiens.

FEZ2 physically interacts with NEK1 (physical interaction). two hybrid, PMID 14690447; pull down, PMID 14690447